Type: complex
Organism: Homo sapiens

Targets:
[this complex] up-regulates the quantity of (S)-methylmalonyl-CoA(5-) (small molecule) by chemical modification. PMID 15890657
[this complex] down-regulates the quantity of propionyl-CoA(4-) (small molecule) by chemical modification. PMID 15890657

Regulator: PCC
Identifier: SIGNOR-C414
Members: PCCA, PCCB